Duoxa2 (MGI:MGI:1914061)
Organism: Mus musculus
Type: Gene Ontology causal activity model

Annotated activities:
- Duoxa2 acts causally upstream of or within regulation of thyroid hormone generation [genetic interaction: PMID 22301785]
- Duoxa2 acts causally upstream of or within hydrogen peroxide metabolic process [genetic interaction: PMID 23770197]
- Duoxa2 acts causally upstream of or within regulation of inflammatory response [genetic interaction: PMID 23770197]